Relations of Homo sapiens DEPDC7 in Comparative Toxicogenomics Database, through Pathway Commons
Pathway Commons computed the links between genes from records about chemicals. Many just mean that two genes share a chemical or a treatment in the cited papers.

DEPDC7 has its expression controlled by NOG [PMID 27188386].
DEPDC7 is affected by (-)-epigallocatechin 3-gallate [PMID 22079256]; 17beta-estradiol [PMID 20106945]; 2,2',4,4',5,5'-hexachlorobiphenyl [PMID 23146750]; 2,2',4,4'-Tetrabromodiphenyl ether [PMID 23146750]; Silver [PMID 26014281]; aflatoxin B1 [PMID 27153756]; all-trans-retinoic acid [PMID 21934132, 23830798, 33167477]; belinostat [PMID 26272509, 27188386]; benzo[a]pyrene [PMID 19770486, 20106945, 21632981, 21715664, 27901495]; benzo[a]pyrene diol epoxide I [PMID 20382639, 26238291]; bisphenol A [PMID 26063408, 29275510, 31601247]; cannabidiol [PMID 27918106]; cisplatin [PMID 25270620, 27392435]; copper(II) sulfate [PMID 19549813]; cyclosporin A [PMID 19770486, 20106945, 25562108]; dicrotophos [PMID 28302478]; dorsomorphin [PMID 27188386]; entinostat [PMID 26272509, 27188386]; fulvestrant [PMID 31601247]; hydrogen peroxide [PMID 20044591]; hydroquinone [PMID 31256213]; leflunomide [PMID 28988120]; menadione [PMID 20044591]; methylmercury chloride [PMID 28001369]; panobinostat [PMID 26272509, 27188386].
DEPDC7 is affected by paracetamol [PMID 29067470]; perfluorononanoic acid [PMID 32588087]; perfluorooctane-1-sulfonic acid [PMID 27153767]; potassium chromate [PMID 22079256]; quercetin [PMID 21632981]; sunitinib [PMID 31533062]; testosterone [PMID 33359661]; trichostatin A [PMID 15901671, 24935251, 26272509, 27188386]; tris(2-butoxyethyl) phosphate [PMID 29024780]; valproic acid [PMID 15901671, 20421339, 23179753, 24383497, 24935251, 25979313 and 3 more]; vorinostat [PMID 26272509, 27188386].